PTK1 (SGD:S000001681)
GO-CAM causal activity model. Organism: Saccharomyces cerevisiae S288C.

Annotated activities:
- PTK1 acts in spermine transport [genetic interaction: PMID 7488221]
- PTK1 has protein kinase activity [sequence alignment: PMID 8920934]
Other statements:
- PTK1 has no recorded location [no data found: GO_REF:0000015]